Pathway figure: NADPH production from the oxidative PPP and one-carbon serine catabolism pathway.Notes: Oxidative PPP uses glucose to generate NADPH via G6PD and 6PGD
Paper: Expanding antitumor therapeutic windows by targeting cancer-specific nicotinamide adenine dinucleotide phosphate-biogenesis pathways. Gaurab Chakrabarti, et al. Clin Pharmacol. 2015;7:57-68. PMC4381889, F1
Text mining of the figure suggests these Homo sapiens genes: NAMPT, NADK, G6PD, TIGAR
Text mining of the figure suggests these Mus musculus genes: Nampt, Nadk, Tigar

Caption: NADPH production from the oxidative PPP and one-carbon serine catabolism pathway.Notes: Oxidative PPP uses glucose to generate NADPH via G6PD and 6PGD. G6PD is inhibited by then FDA-approved drug, 6-AN. NADP+ is generated through the NAD+ salvage pathway, where nicotinamide is converted to NMN via NAMPT. NADP+ is then formed by NADK. FK866 and GMX1778 inhibit NAMPT to block the production of NADP+, and therefore NADPH. During ROS stress, p53 positively regulates TIGAR to shunt glycolytic flux into the oxidative PPP. PKM2, which is overexpressed in many cancers, is inhibited by ROS, allowing glycolytic flux to be shuttled into the oxidative PPP for NADPH generation. The small-molecule compounds, ML-202/203/265, can positively modulate PKM2, thereby decreasing glycolytic flux into the oxidative PPP and blunting NADPH biogenesis during ROS.Abbreviations: PPP, pentose phosphate pathway; NADPH, nicotinamide adenine dinucleotide phosphate; G6PD, glucose-6-phosphate dehydrogenase; 6PGD, 6-phosphogluconate dehydrogenase; 6-AN, 6-aminonicotinamide; NMN, nicotinamide mononucleotide; NAMPT, nicotinamide phosphoribosyltransferase; NADK, NAD+-kinase; ROS, reactive oxygen species; TIGAR, TP53-induced glycolysis and apoptosis regulator; PKM2, pyruvate kinase 2; G6P, glucose-6-phosphate; 6PG, 6-phosphogluconate; R5P, ribulose-5-phosphate; F16BP, fructose-1,6-bisphosphate; PEP, phosphoenolpyruvate; FDA, food and drug administration; NAD, nicotine adenine dinucleotide.
